Reaction class: C1c-C1d:*-O1a:C1a+C1b+C3b-C1a+C1b+C3b
KEGG reaction class RC03481 (atom-type changes at the reaction centre, the different atoms and the matched atoms)

## Substrate-product pairs
  (2R)-2-Hydroxy-2-methylbutanenitrile / 2-Methylbutanenitrile

## Reactions
  2-Methylbutanenitrile + [Reduced NADPH---hemoprotein reductase] + Oxygen <=> (2R)-2-Hydroxy-2-methylbutanenitrile + [Oxidized NADPH---hemoprotein reductase] + H2O (R11640)

## Orthologs
  (E)-2-methylbutanal oxime monooxygenase [EC:1.14.14.41] (K16265)
